Organism: Saccharomyces cerevisiae S288C
Assembly: Heterotrimer

Components:
- SIS2 (Phosphopantothenoylcysteine decarboxylase subunit SIS2, UniProt P36024), 1 copy
- CAB3 (Coenzyme A biosynthesis protein 3, UniProt P36076), 1 copy
- VHS3 (Phosphopantothenoylcysteine decarboxylase subunit VHS3, UniProt Q08438), 1 copy

EC: 4.1.1.36
Evidence: physical interaction evidence used in manual assertion (ECO:0000353); intact:EBI-11683921
References: PMID 26514574, PMID 19915539

Complex: Phosphopantothenoylcysteine decarboxylase complex
Complex Portal accession: CPX-393
Also called: PPCDC complex; PPC-DC complex; CoaC complex; CoA caroxylase complex; Hal3-Vhs3-Cab3 complex

Catalyses the third step of the coenzyme A (CoA) biosynthetic pathway, namely the decarboxylation of 4'-phosphopantothenoylcysteine to form 4′-phosphopantetheine. May potentially be part of a larger Coenzyme A-synthesizing protein complex (CPX-396) but this is not yet clear. The synthesis of CoA involves the phosphorylation of pantothenate (vitamin B5) to 4'-phosphopantothenate, to which a cysteine is then added to form 4'-phospho-N-pantothenoylcysteine (PCC). PPC is decarboxylated to 4'-phosphopantetheine by phosphopantothenoylcysteine decarboxylase (this complex). 4'-phosphopantetheine is adenylylated to form dephospho-CoA which is then phosphorylated to form coenzyme A.

Properties: Two catalytically essential residues are required - His that is required for the first step of the enzyme’s two-step mechanism (an oxidative decarboxylation), and a Cys that is necessary for the second step (the reduction of the reaction intermediate). These are found on opposite sides of the active site, with VHS3 contributing the His-459 residue whilst CAB3 contributes the Cys-478 residue to give a complex with a single functional active site.

Gene Ontology: phosphopantothenoylcysteine decarboxylase complex (GO:0071513); phosphopantothenoylcysteine decarboxylase activity (GO:0004633); coenzyme A biosynthetic process (GO:0015937)